Category: Ataxias, Hereditary
Organism: Homo sapiens
Source: DisGeNet, disease

Members (155):
1. AAAS, AARS1, ABCB7, ABHD12, AFG3L2, ALAS2, AMPD2, ANO10, AP1S2, APTX, ARSA, ATCAY, ATN1, ATP1A3, ATP2B3, ATP8A2, ATXN10, ATXN2, ATXN3, ATXN7, ATXN8, BEAN1, CA8, CACNA1A, CACNA1G, CACNB4, CAMTA1, CASK, CCDC88C, CHMP1A, CLN6, CLP1, COG5, COQ8A, COX20, CSTB, CWF19L1, CYP27A1, CYP2U1, DAB1, DARS2, DDHD2, DMXL2, DNAJC19, DNAJC5, DNMT1, DYNC1H1, EIF2B1, EIF2B2, EIF2B3
2. EIF2B4, EIF2B5, ELOVL4, ELOVL5, EPM2A, EXOSC3, FGF14, FLVCR1, FMR1, FOLR1, FXN, GBA2, GFAP, GJC2, GOSR2, GPAA1, GRID2, GRM1, HEXA, HEXB, ITPR1, KCNA1, KCNC3, KCND3, KCNJ10, KIF1C, MARS2, MMACHC, MRE11, MTPAP, MTTP, MVK, NAGLU, NHLRC1, NKX6-2, NOP56, NPC1, NPC2, OPA3, OPHN1, PAX2, PAX6, PCLO, PDYN, PEX16, PIK3R5, PLA2G6, PMPCA, PNKP, PNPLA6
3. POLG, POLR3A, PPP2R2B, PRICKLE1, PRKCG, PRNP, PRRT2, RARS2, RELN, RNF170, RNF216, RUBCN, SACS, SAR1B, SCN8A, SEPSECS, SETX, SIL1, SLC1A3, SLC2A1, SLC9A6, SNX14, SPG7, SPTBN2, SRD5A3, STUB1, SYNE1, SYT14, TBP, TDP1, TGM6, TMEM240, TPP1, TSEN2, TSEN34, TSEN54, TTBK2, TTC19, TTPA, TUBB4A, TWNK, UBR4, UCHL1, VAMP1, VLDLR, VPS13D, VPS53, VRK1, WDR73, WDR81
4. WFS1, WWOX, XRCC1, ZFYVE26, ZNF592